# TPP regulon

Organism: Silicibacter TM1040
Source: RegPrecise 3
Regulator type: RNA regulatory element
Size: 14 genes in 3 operons
Method: comparative genomics reconstruction; positions are relative to the first gene's start codon

Regulated operons:
Operon thiB-thiP-thiQ
  Element: TCGCCCCACCTCGGG... at -158 (score 73.3)
  thiB (TM1040_2818): Thiamin ABC transporter, substrate-binding component
  thiP (TM1040_2817): Thiamin ABC transporter, transmembrane component
  thiQ (TM1040_2816): Thiamin ABC transporter, ATPase component / Thiamine transport ATP-binding protein thiQ
Operon thiC
  Element: GCAGCACGCAGGGGA... at -242 (score 48.2)
  thiC (TM1040_2054): Thiamin biosynthesis protein ThiC
Operon thiD-thiO-thiS-thiG-thiE-thiF-thiY-tenA-thiZ-thiX
  Element: GCGAACCGTTGGGGT... at -146 (score 79.4)
  thiD (TM1040_3649): Phosphomethylpyrimidine kinase (EC 2.7.4.7)
  thiO (TM1040_3650): Glycine oxidase ThiO (EC 1.4.3.19)
  thiS (TM1040_3651): Sulfur carrier protein ThiS
  thiG (TM1040_3652): Thiazole biosynthesis protein ThiG
  thiE (TM1040_3653): Thiamin-phosphate pyrophosphorylase (EC 2.5.1.3)
  thiF (TM1040_3654): Thiamine biosynthesis protein ThiF
  thiY (TM1040_3655): Hydroxymethylpyrimidine ABC transporter, substrate-binding component
  tenA (TM1040_3656): Thiaminase II (EC 3.5.99.2)
  thiZ (TM1040_3657): Hydroxymethylpyrimidine ABC transporter, ATPase component
  thiX (TM1040_3658): Hydroxymethylpyrimidine ABC transporter, transmembrane component

Biological process: Thiamine biosynthesis
Effector: Thiamine pyrophosphate
Regulator family: RF00059
Regulog: TPP - Rhodobacterales
